Organism: Arabidopsis thaliana
Source: PlantGSEA

Genes (44):
FBA2, FBA1, PDE345, MEE51, PFK5, FBA6, GER2, HXK3, GER1, F2KP, FBP, PFK1, TPI, MUR1, AT2G31390, AT1G06030, PFK4, HKL3, FBA4, MEE31, PMM, TIM, CYT1, AT5G57655, AT5G51970,
AT5G51830, PFK7, GMD1, PFK6, DIN9, AT3G59480, FBA5, AT1G76550, PFK3, AT1G20950, AT3G55590, FBA7, AT1G66430, HXK2, AT4G10260, AT1G12000, HCEF1, FBA8, HXK1

Gene set: KEGG_FRUCTOSE_AND_MANNOSE_METABOLISM
Fructose and mannose metabolism
Collection: other
